Organism: Homo sapiens
Source: iPTMnet

Substrates (phosphorylation sites) (1):
- RYR2 (ryanodine receptor 2): S2808 (UniProt); S2814 (UniProt); PMID 10830164, 20056922

Enzyme: CaMK2D (calcium/calmodulin dependent protein kinase II delta)
